Pathway figure: miRNA binding sites at the rs8720 and rs12587 variants of the KRAS gene and their function in tumor regulation
Paper: Association of the rs8720 and rs12587 KRAS Gene Variants with Colorectal Cancer in a Mexican Population and Their Analysis In Silico. Martha Patricia Gallegos-Arreola, et al. Cells. 2023 Aug;12(15). PMC10417115, F2
Candidate Homo sapiens genes, from OCR of the figure and alias matching: KRAS, PTEN, SP1

Caption: miRNA binding sites at the rs8720 and rs12587 variants of the KRAS gene and their function in tumor regulation. (*) miRNA has been experimentally validated; it was observed that hsa-miR-4328 regulates genes involved in various cellular signaling pathways, such as EFGR, RET/PTC, KRAS, C-JUN, AP1/SP1 in the MAPK pathway and the genes ET1 and PTEN in the PI3K-AKT signaling pathway
